Left side:
- cannabinerolate: CHEBI:66961; formula C22H31O4, charge -1; SMILES CCCCCc1cc(O)c(C/C=C(/C)CCC=C(C)C)c(O)c1C(=O)[O-]
- A [hydrogen acceptor]: CHEBI:13193; formula R, charge 0; SMILES *
Right side:
- cannabichromenate: CHEBI:167554; formula C22H29O4, charge -1; SMILES CCCCCc1cc2c(c(O)c1C(=O)[O-])C=CC(C)(CCC=C(C)C)O2
- AH2 [hydrogen donor]: CHEBI:17499; formula H2R, charge 0; SMILES [H]*[H]
Reaction SMILES (left to right): CCCCCC1=CC(O)=C(C/C=C(/C)CCC=C(C)C)C(O)=C1C(=O)[O-].*>>CCCCCC1=CC2=C(C=CC(C)(CCC=C(C)C)O2)C(O)=C1C(=O)[O-].[H]*[H]
Status: approved, chemically balanced.

Enzymes curated in Swiss-Prot (1 proteins, 1 organisms):
- Cannabis sativa (Hemp) (Marijuana): CBCAS, Cannabichromenic acid synthase (Q33DQ2; physiological direction left-to-right; experimental; PMID:9862135)

Literature: PMID:9862135

These participants make up RHEA:66904: cannabinerolate + A = cannabichromenate + AH2
Cross-references: MetaCyc RXN-7868
